Atg16l2 (MGI:MGI:1920933)
GO-CAM causal activity model. Organism: Mus musculus.

Annotated activities:
- Atg16l2 acts causally upstream of or within negative stranded viral RNA replication [mutant phenotype: PMID 24550300]